# Poly [ADP-ribose] polymerase 6 (gene PARP6, UniProt Q2NL67, HMDBP08873, locus 15q23); also called PARP-6, ADP-ribosyltransferase diphtheria toxin-like 17, ARTD17

Organism: Homo sapiens
EC: 2.4.2.-
General function: Involved in NAD+ ADP-ribosyltransferase activity
Domains: PARP (PF00644)

## Reactions
NAD+(ADP-D-ribosyl)(n)-acceptor = Niacinamide + (ADP-D-ribosyl)(n + 1)-acceptor (experimental data)

## Associated metabolites
NAD; Niacinamide

## Gene Ontology
Function: catalytic activity; nad+ adp-ribosyltransferase activity; transferase activity, transferring pentosyl groups; transferase activity, transferring glycosyl groups; transferase activity
Molecular function: NAD+ ADP-ribosyltransferase activity

## References
PMID 14702039, PMID 15489334, PMID 17974005